Organism: Homo sapiens
Category: Metabolite Pathway / Metabolic

Summary:
Oxybutynin is an antimuscarinic agent used to relax the bladder and prevent the urge to void. It can be taken either orally or intravenously. The bioavailability and the elimination half-life are both increased in the elderly. When taken orally, oxybutynin enters the intestine and is transported into the intestinal wall by the transporter solute carrier family 15 member 1. It is heavily metabolized by cytochrome P450 3A4 in both the intesine wall and the liver. In the endoplasmic reticulum of the intestine wall oxybutynin is metabolized by cytochrome P450 3A4 into N-desethyloxybutynin, an active metabolite. Oxybutynin is also metabolized into 2-cyclohexyl-2-phenylglycolic acid or phenylcyclohexylglycolic acid also by cytochrome P450 3A4. Both metabolites and the remaining original oxybutynin are transported into the blood by organic cation transporters. N-Desethyloxybutynin is an active metabolite that circulates the blood along with Oxybutynin. N-Desethyloxybutynin is active at muscarinic receptors in the bladder and salavary glands as well. Oxybutynin travels to the liver where it is transported in via organic cation transporters and metabolized again in the endoplasmic reticulum in the same way it was in the intestine wall. Oxybutynin is heavily cleared by the liver. The majority is metabolized into the inactive metabolite phenylcyclohexylgycolic acid. The metabolites are transported out of the liver and back into the blood where they are eliminated renally. Less than 0.1% is excreted as the active metabolite N-desethyloxybutynin, and less than 0.1% of the dose is excreted as the original oxybutynin. The majority is excreted as the inactive metabolite 2-cyclohexyl-2-phenylglycolic acid.

Proteins:
Solute carrier family 22 member 1 (SLC22A1, O15245); Solute carrier family 15 member 1 (SLC15A1, P46059); Cytochrome P450 3A4 (CYP3A4, P08684)

Compounds and other labels in the diagram:
Liver; Organic Cation; Oxybutynin

References:
PMID 21212936, PMID 7620236, PMID 29126136, PMID 11181494, PMID 3460094, PMID 3267210, PMID 11388889, PMID 14697261, PMID 15499200

Pathway: Oxybutynin Metabolism (SMP0125331, PW126878)